Dronabinol
Danio rerio, Comparative Toxicogenomics Database, MeSH D013759

Dronabinol affects the expression of mRNA:
- abca1a, abcb11a, abcb11b, abcb4, abcb5, abcc12, abcd3a, abcg2a, abhd10b, abhd4, abtb2a, acad11, acadm, acot12, acox1, acp5b, acsl5, acta2, acy1, ada, adcyap1a, add2, adgrf3b, adgrg4a, aep1, agmo, ahr1a, aifm2, aifm4, akr1b1.1, alas1, alas2, aldh1l1, alkbh3, alox12, alpi.2, amn, ampd3b, angptl3, anks4b, anpepb.1, anpeplb, aoc2, apex1, apoda.2, aqp12, aqp8a.1, aqp8a.2, arhgef10lb, arnt2, arrdc3b, ascl1b, atad2b, atoh7, atp1a1a.3, atp1a1a.4, atp1b1b, atp5if1b, atp5mk, atp5mea, bach2b, bco1, bdh2, bgna, bhlhe40, bmpr1aa, btr02, c3a.1, c3a.2, c3a.3, c3a.6, c3b.2, c4b, c6ast3, c9, cabp5a, cabp5b, cald1b, calml4a, calub, camkk1b, cant1b, cbln11, cbln12, cbr1l, ccdc3b, ccdc88aa, cd109, cd36, cd44a, cdab, cdh17, cdhr2, ceacam1, cebpb, cel.2, cela1.3, cela1.5, cela1.6, celf3a, cfb, cfd, cfhl4, chia.1, chia.6, chpt1, cidec, cimap1b, cisha, ckap4, clcn2c, cldn15la, cldn15lb, clrn3, clu, cmbl, cnfn, cngb3.1, cnpy1, coch, col10a1a, col11a1b, col16a1, col4a6, col5a3b, col7a1, col8a1a, col9a1b, col9a3, coro1b, cox6a2, cpa1, cpa4, cpa5, cpb1, CPLX2, cps1, cpt1b, creb3l3b, crema, crip1, crp2, crtap, crx, crygm2d9, csrp1b, ctbp1, ctnnbip1, ctrb.1, ctsbb (PMID 33892503)
- ctsh, ctsl.1, ctsla, ctss2.2, cubn, cuzd1.1, gjc4b, cyb5a, cyb5r2, cybb, cyld2, cyp1a, cyp2aa12, cyp2aa7, cyp2ad3, cyp2ad6, CYP2C9, cyp2k16, cyp2k18, cyp2k19, cyp2k6, cyp2p6, cyp2p7, cyp2p8, cyp2x10.2, cyp2x9, cyp2y3, cyp3c1, cyp3c4, cyp46a1.2, cyp46a1.3, cyp4t8, cyp7a1, dao.2, dclk1b, ddc, depdc7a, desmb, dgat1a, dglucy, dhdh.1, dhrs1, dhrs11b.1, dhrs13a.1, dhrs4, dhrs9, diabloa, dio1, dnajc22, dnmt3ba, dpep1, dpp4, dpydb, dpysl4, dpysl5a, dusp1, dusp5, ebf1a, echdc2, edc3, edc4, eepd1, efemp2a, ehhadh, eif4ebp3, ela3l, elf3, enam, endou, enpep, enpp7.1, entpd5a, epas1b, epd, epdl2, ephx2, eps8l2, eps8l3a, eps8l3b, esrrb, ethe1, etnppl, ets2, evplb, exoc3l4, faah2a, fabp6, fah, fbxo32, fhl5, fkbp11, flnca, fmo5, fosl1a, foxi3a, g6pc1a.1, g6pc1a.2, gabra6a, gabrr1, gadd45ba, gcga, gcgb, gchfr, gclc, gcm2, gcshb, gfap, ggt1b, gja12.1, gldc, glrx, gls2b, glsb, gmfb, gnat1, gnat2, gnb3a, gnb3b, gng13a, gngt1, gngt2b, gnmt, gorasp1a, gpa33b, gpnmb, gprc5c, gpx1a, gpx1b, gpx7, grk1b, grk5, grna.1, gsr, gss, gsta.2, gsto1, gsto2, gstp1.2, gstt1b, gstz1, gtf3c2, h1m, hapln1a, hbae5, hgd, hhip, hhla2b.2, hmox1a, hnmt, hnrnpa0a (PMID 33892503)
- hpda, hs3st3b1a, hsd3b7, hsf4, hspb11, hspb9, htatip2, hyal6, idh1, ifi30a, ifitm1, ifitm5, igfbp1b, il13ra2, impdh1b, ing4, irg1l, irx6a, itga6l, itih3b.1, itpk1a, itpr1b, IZUMO1R, jakmip3, junbb, kcnj1a.6, keap1a, kera, klf2a, klhl24b, klhl36, klhl38b, krt1-19d, krt5, krt92, krt94, lad1, lcat, ldb2b, lect2.1, lgals1l1, lgals2a, lgals2b, lgals9l3, lgals9l6, lgmn, lhx4, lmnb2, lonp2, lrit1a, lrit3a, lrrc58a, ly6m2, lygl1, malrd1, malt3, maoa, marchf7, mep1a.1, mep1a.2, mfap4.11, mfsd6a, mgst1.2, mgst3b, mid1ip1l, mknk2b, mmp13a.1, mmp30, mogat2, mpeg1.2, mpp1, msraa, msrb1a, mt2, muc13b, mvp, mxc, mybpc1, mycla, myh11a, myhz1.1, mylk5, myo15b, myoz3a, myrfl, naga, nansb, nat16, ncf1, neu3.3, nfe2l2b, nfkbiaa, nherf1a, npc1l1, nqo1, nr0b2a, nr2e3, nr2f2, nr5a5, nrf1, nsd3, nt5e, ociad2, ogal, opn1lw2, opn1sw1, opn9, optn, otpa, p2rx4a, pax6b, pbld2, pbx1a, pck1, pde5aa, pde6a, pde6ha, pdia2, pdlim3a, pdzk1ip1, perp, pfkma, pgd, pgm2, pgrmc1, phlda2, pik3ip1, pip5k1ba, pir, pkdcca, pkhd1l1.1, pla2g1b, plch2b, plekhf1, plekhs1.1, pllp, pls1, plscr3a, plvapa, pm20d1.1, pmaip1, pnp4a, pomca, pon1, porb, pou4f2, pparaa, pparg, ppm1na, ppp1r14ba (PMID 33892503)
- ppt1, prdx1, prox1a, prph2a, prph2b, prr18, prrt2, prss1, prss59.1, prss59.2, prss60.1, prss60.2, psat1, psma6l, psmb10, psme1, ptbp2b, ptgdsb.1, ptgr1.2, ptk6b, ptpdc1b, pvalb7, pvalb8, pxmp2, pygo2, pyyb, rbfox1l, rbm25a, rbp2a, rbp3, rcn3, rdh12l, retreg3, retsat.2, rgcc, rgs16, rgs2, rgs5b, rgs9a, rh50, rhcgb, rho, rida, rln3a, rnaseka, rnasel3, rnf128a, rorca, rp1l1b, rtn4rl2b, s100a10a, s100a11, sagb, samsn1b, sat1a.1, scarb1, scel, scinla, scp2a, scpp9, sdsl, sec14l7, selenbp1, selenon, mien1, selenow2b, serpinb1, serpinb1l4, serpinf2a, serpinh1a, sftpbb, sgk1, sh2d4a, mnmip1, shisa8b, sinhcafl, six7, slc12a10.2, slc12a7b, slc13a1, slc14a2, slc15a1a, slc15a1b, slc16a6b, slc16a9a, slc16a9b, SLC17A3, slc1a4, slc67a1, slc22a7b.1, slc22a7b.2, slc22a7b.3, slc25a33, slc26a3.2, slc29a1a, slc2a11l, slc34a2a, slc35d1b, slc37a4a, slc39a8, slc43a2b, slc47a3, slc51a, slc5a1, slc5a12, slc60a1b, slc6a15, slc6a19a.2, slc7a7, SLC9B2, snx8b, sod1, soul2, soul5, sox11a, sox5, sox6, spink4, spint2, sqor, sqstm1, srd5a2a, ssbp4, sst1.2, sst2, ssuh2.4, st8sia7.1, stap2b, stat4, stc1l, stk24a, stm, sult1st2, sult1st3, sult1st5, sult1st6, sult2st2, sult3st2, sult5a1, sult6b1, suz12a, sybu, sycn.2, synm, syt5a, tcf7l2, tdg.1, tdo2b, tfap2a, tfap2b (PMID 33892503)
- tfap2c, tgm2b, thbs4a, tm4sf5, tmc5, tmem14a, tmem176l.2, tmem237a, tmem263, tmem37, tmem86b, tmem8b, tmigd1, tmprss13a, tmprss15, tncb, tnni1d, tnni2a.1, tnni4b.1, tnnt2b, tnpo2a, tob1a, tob1b, tpmt.1, tpmt.2, tppp, tppp3, tprg1, trabd2a, trim108, trim35-12, trpm4a, trpv6, tsc22d3, tspan34a, tspan36, tspo, ttc38, ttc7a, tubb5, tulp1a, txna, ublcp1, uck2a, ucp2, ugdh, ugt1a1, ugt2a4, ugt2a5, ugt2b3, ugt5a1, ugt5a2, ugt5a4, ugt5b1, ugt5b3, ugt5b4, ugt5d1, uhrf1, unc119c, urgcp, ush1c, usp21, usp2b, vimr1, vipb, vsx1, wdr53, wwp2, xpnpep2, yod1, znf1156, znf281a, znf281b, zswim5 (PMID 33892503)
- dazl, ddx4, fosab (PMID 29106691)
- fosab (PMID 30594692)

Dronabinol results in increased expression of mRNA:
- pparaa, pparg (PMID 33892503)
- bdnf (PMID 30594692)

Dronabinol results in increased expression of protein:
- chrna1 (PMID 30002406)

Interactions in context:
- CNR1 gene mutant form results in increased susceptibility to Dronabinol (PMID 33892503)
- CNR1 gene results in decreased susceptibility to Dronabinol (PMID 33892503)
- CNR2 gene mutant form results in increased susceptibility to Dronabinol (PMID 33892503)
- CNR2 gene results in decreased susceptibility to Dronabinol (PMID 33892503)

Effects on cell and tissue processes:
- Dronabinol results in decreased axon arborization, in Motor Neurons (PMID 30002406)
- Dronabinol affects axon development, in Embryo, Nonmammalian, Gastrula, Neurons (PMID 31947970)
- Dronabinol affects embryonic liver development, in Embryo, Nonmammalian, Liver (PMID 26884397)
- Dronabinol results in decreased embryonic morphogenesis, in Embryo, Nonmammalian (PMID 29106691)
- Dronabinol affects hatching (PMID 30594692)
- Dronabinol results in decreased hatching, in Embryo, Nonmammalian (PMID 30002406)
- Dronabinol affects larval behavior, in Embryo, Nonmammalian (PMID 29106691)
- Cannabidiol promotes the reaction [Dronabinol inhibits the reaction [GABRA1 protein affects locomotion involved in locomotory behavior]] (PMID 30949046)
- Cannabidiol promotes the reaction [Dronabinol inhibits the reaction [Pentylenetetrazole results in increased locomotion involved in locomotory behavior]] (PMID 30949046)
- Dronabinol affects locomotion involved in locomotory behavior (PMID 30594692, 30949046)
- Dronabinol inhibits the reaction [GABRA1 protein affects locomotion involved in locomotory behavior] (PMID 30949046)
- Dronabinol inhibits the reaction [Pentylenetetrazole results in increased locomotion involved in locomotory behavior] (PMID 30949046)
- Dronabinol promotes the reaction [Cannabidiol inhibits the reaction [GABRA1 protein affects locomotion involved in locomotory behavior]] (PMID 30949046)
- Dronabinol promotes the reaction [Cannabidiol inhibits the reaction [Pentylenetetrazole results in increased locomotion involved in locomotory behavior]] (PMID 30949046)
- Dronabinol affects muscle organ development, in Embryo, Nonmammalian (PMID 31947970)
- Dronabinol results in increased negative regulation of mini excitatory postsynaptic potential, in Neuromuscular Junction (PMID 30002406)
- Dronabinol results in decreased response to auditory stimulus (PMID 30002406)
- [Dronabinol results in decreased response to auditory stimulus] which results in decreased startle response (PMID 30002406)
- Dronabinol results in decreased swim bladder morphogenesis, in Embryo, Nonmammalian (PMID 29106691)
- Dronabinol affects swimming behavior, in Embryo, Nonmammalian (PMID 31947970)
- Dronabinol affects swimming behavior (PMID 33892503)
